hsa-miR-3621
Homo sapiens, miRTarBase

Content: experimentally tested microRNA to target interactions; genes are those of the organism named

Weak evidence from HITS-CLIP, PMID 19536157 (8):
ADAMTS17, CAMK2N2, CENPO, KCNN1, MAPK8IP2, MFRP, SEPTIN4, TFCP2L1

Weak evidence from HITS-CLIP, PMID 23313552 (1):
- INSIG1 (insulin induced gene 1)

Weak evidence from HITS-CLIP, PMID 23824327 (3):
GGCX TMEM109 ZNF770

Weak evidence from HITS-CLIP, PMID 27418678 (1):
- MAF (MAF bZIP transcription factor)

Weak evidence from PAR-CLIP, PMID 23446348 (1):
SUGT1

Weak evidence from PAR-CLIP, PMID 23592263 (3):
ATG9A, KCNK3, NRARP

Weak evidence from PAR-CLIP, PMID 26701625 (7):
ABL1, APOBEC3C, FBXW8, LTBP4, PTMA, PXN, SGMS1
